Organism: Homo sapiens

Receptors in cell-cell communication lists:
1. KDR (Vascular endothelial growth factor receptor 2): listed by Baccin 2019 (via LIANA), CellTalkDB, ConnectomeDB2025, EMBRACE (via LIANA), ICELLNET v2, LIANA consensus, LRdb, NicheNet v1, NicheNet v2, OmniPath ligrecextra, Ramilowski 2015, connectomeDB2020, iTALK; Growth factor: VEGF family; secreted ligand; putative; predicted; PMID 25810250, 20660291, 27894090, 27174917
2. BMP15 (Bone morphogenetic protein 15): listed by OmniPath ligrecextra; inhibition
3. BMP2 (Bone morphogenetic protein 2): listed by OmniPath ligrecextra; PMID 15064755
4. BMP4 (Bone morphogenetic protein 4): listed by OmniPath ligrecextra; inhibition
5. BMP5 (Bone morphogenetic protein 5): listed by OmniPath ligrecextra; inhibition
6. BMP6 (Bone morphogenetic protein 6): listed by OmniPath ligrecextra; inhibition
7. BMP7 (Bone morphogenetic protein 7): listed by OmniPath ligrecextra; inhibition
8. BMP8A (Bone morphogenetic protein 8A): listed by OmniPath ligrecextra; inhibition
9. BMP8B (Bone morphogenetic protein 8B): listed by OmniPath ligrecextra; inhibition
10. FGFR1 (Fibroblast growth factor receptor 1): listed by ConnectomeDB2025; PMID 35624341
11. FLT1 (Vascular endothelial growth factor receptor 1): listed by NicheNet v1; predicted
12. GDF5 (Growth/differentiation factor 5): listed by OmniPath ligrecextra; inhibition
13. GDF6 (Growth/differentiation factor 6): listed by OmniPath ligrecextra; inhibition
14. GDF7 (Growth/differentiation factor 7): listed by OmniPath ligrecextra; inhibition

Ligand: GREM1
Protein name: Gremlin-1